unm_ta53b (ZFIN:ZDB-GENE-070117-296)
GO-CAM causal activity model. Organism: Danio rerio.

Annotated activities:
- ZDB-GENE-070117-296 acts causally upstream of or within developmental pigmentation [mutant phenotype: PMID 9007256]